Regulon: IolR regulon
Organism: Propionibacterium acnes KPA171202
Source: RegPrecise 3
Regulator type: Transcription factor
Size: 13 genes in 8 operons
Method: comparative genomics reconstruction; positions are relative to the first gene's start codon
Biological process: Inositol utilization
Regulator family: GntR/Others
Regulator locus tag: PPA0462, PPA0455
Regulog: IolR - Frankineae/Propionibacterineae/Pseudonocardiaceae

Regulated operons:
Operon iolE
  Sites: CTAATGTTAGCACAAAGC at -141 (score 4.1); TATTTGACAGGACATATA at -77 (score 4.1)
  iolE (PPA0468): Inosose dehydratase (EC 4.2.1.44)
Operon iolA-iolR1
  Sites: AACATGTTAGCACAATTG at -253 (score 3.8); TATTTGTTAGTACAAATT at -101 (score 4.3)
  iolA (PPA0461): Methylmalonate-semialdehyde dehydrogenase (EC 1.2.1.27)
  iolR1 (PPA0462): Inositol utilization transcriptional regulator, GntR family
Operon iolG-iolE
  Site: TCCTTGACAGGACAAACT at -100 (score 4.5)
  iolG (PPA0463): Myo-inositol 2-dehydrogenase 2 (EC 1.1.1.18)
  iolE (PPA0464): Inosose dehydratase (EC 4.2.1.44)
Operon iolR
  Site: CATATGTCAATACAATTG at -159 (score 4.2)
  iolR (PPA0455): Inositol utilization transcriptional regulator, GntR family
Operon iolG
  Site: TTTTTGACAGGACAAATG at -65 (score 4.5)
  iolG (PPA0466): Myo-inositol 2-dehydrogenase (EC 1.1.1.18)
Operon iolG
  Sites: TATATGTCCTGTCAAATA at -57 (score 4.1); GCTTTGTGCTAACATTAG at 7 (score 4.1)
  iolG (PPA0469): Myo-inositol 2-dehydrogenase (EC 1.1.1.18)
Operon tal
  Site: TATTTGACAGGACAAATT at -87 (score 4.4)
  tal (PPA0454): Transaldolase (EC 2.2.1.2)
Operon iolC-iolJ-iolB-iolD
  Site: CAATTGTATTGACATATG at -73 (score 4.2)
  iolC (PPA0456): 5-keto-2-deoxygluconokinase (EC 2.7.1.92)
  iolJ (PPA0457): 5-keto-2-deoxy-D-gluconate-6 phosphate aldolase (EC 4.1.2.29)
  iolB (PPA0458): 5-deoxy-glucuronate isomerase (EC 5.3.1.-)
  iolD (PPA0459): Epi-inositol hydrolase (EC 3.7.1.-)
